Biosynthesis of salinomycin in Streptomyces albus

Organism: Streptomyces albus (NCBI taxon 1888)
Biosynthetic class: PKS
Locus: DQ630728.1
Annotation: completeness unknown, quality questionable.

Compounds
- salinomycin: C42H70O11, 750.4918 Da; SMILES CCC(C1CCC(C)C(O1)C(C)C(O)C(C)C(=O)C(CC)C1OC2(OC3(CCC(C)(O3)C3CCC(O)(CC)C(C)O3)C(O)C=C2)C(C)CC1C)C(O)=O; bioactivity: antibacterial, antifungal, antiprotozoal, cytotoxic; database ids npatlas:NPA08306, pubchem:72370

Genes, in cluster order
- salA (ABG02263.1): SalA. predicted role: biosynthetic; domain order ACP - PKS_KS(Modular-KS) - PKS_AT - PKS_KR - PKS_PP - PKS_Docking_Cterm
- ABG02264.1: SalB. predicted role: biosynthetic; domain order PKS_KS(Modular-KS) - PKS_AT - PKS_KR - ACP - PKS_KS(Modular-KS) - PKS_AT - PKS_KR - PKS_PP - PKS_Docking_Cterm
- salRIII (ABG02265.1): SalRIII
- salRII (ABG02266.1): SalRII. predicted role: regulatory
- salRI (ABG02267.1): SalRI. predicted role: regulatory
- salC (ABG02268.1): SalC. predicted role: biosynthetic, additional; domains p450
- salD (ABG02269.1): SalD. predicted role: biosynthetic, additional; domains p450
- salE (ABG02270.1): SalE. predicted role: other

References: PMID 18062184